Tricarboxylic acid cycle in Erwinia tasmaniensis (strain DSM 17950 / CFBP 7177 / CIP 109463 / NCPPB 4357 / Et1/99)

Class: Carbohydrate metabolism

Sub-pathway: succinate from succinyl-CoA (ligase route)
Step 1 of 1: Succinate--CoA ligase [ADP-forming] subunit beta, gene sucC (ETA_23020), UniProt B2VBR6, EC 6.2.1.5
  succinyl-CoA + ADP + phosphate => succinate + ATP + CoA [RHEA:17661]
  succinyl-CoA + GDP + phosphate => GTP + succinate + CoA [RHEA:22120]
  Cofactors: Mg(2+)
  Evidence for the pathway: by sequence model
